thtpa (ZFIN:ZDB-GENE-070502-2)
GO-CAM causal activity model. Organism: Danio rerio.

Annotated activities:
- thtpa has thiamine triphosphate phosphatase activity [PMID 23707715]